Metabolic engineering of tomato fruit enriched in L-DOPA
Metabolic engineering of tomato fruit enriched in L-DOPA. Dario Breitel, et al. Metab Eng. 2021 May;65:185-196. PMC8054910, F1

L-DOPA Biosynthetic pathway (A) L-DOPA is synthesised through hydroxylation of tyrosine. Further hydroxylation by CYP76AD1, in beetroot, for example, results in cyclo-DOPA. (B) Melanin formation is initiated through enzymatic oxidation of L-DOPA to dopaquinone. This is followed by enzymatic and non-enzymatic oxidation reactions that result in the formation of leucodopachrome that is further oxidised to melanin, via several non-enzymatic steps.
